dmrt2a (ZFIN:ZDB-GENE-990621-7)
Organism: Danio rerio
Type: Gene Ontology causal activity model

Annotated activities:
- dmrt2a acts causally upstream of or within apoptotic process [PMID 10021344]
- dmrt2a acts causally upstream of or within determination of left/right symmetry [PMID 22899848]
- dmrt2a acts causally upstream of or within skeletal muscle fiber development [PMID 28483596]